Pathway figure: Interaction between TKIs and BCRP
Paper: Drug transporters: recent advances concerning BCRP and tyrosine kinase inhibitors. C Lemos, et al. Br J Cancer. 2008 Mar 11;98(5):857-862. PMC2266858, F1
Text mining of the figure suggests these Homo sapiens genes: EGF, PIK3CA, PIK3CB, PIK3CD, PIK3CG, PIK3R3, PIK3R4, PIK3R5, PIK3R6, PIK3R1, PIK3R2, ABCG2, AKT1, AKT2, AKT3

Caption: Interaction between TKIs and BCRP. An active PI3K–Akt pathway is apparently important for BCRP expression and localisation in the plasma membrane. (A) Stimulation of this pathway with EGF, for example, will phosphorylate Akt, leading to BCRP localisation to the plasma membrane. (B) (I) BCRP can actively efflux TKIs, thus inducing resistance to these drugs. However, BCRP-mediated TKIs resistance might be abrogated by TKIs inhibition of the PI3K–Akt pathway, which can lead to (II) BCRP relocalisation to the intracellular compartment and/or (III) decreased BCRP expression.
